Pathway figure: Light Induced Regulation Pathway of Anthocyanin Biosynthesis in Plants
Paper: Light Induced Regulation Pathway of Anthocyanin Biosynthesis in Plants. Yanyun Ma, et al. Int J Mol Sci. 2021 Oct;22(20):11116. PMC8538450, F3

Caption: A simplified model of light-dependent and -independent regulation of anthocyanin biosynthesis in plants. During light-dependent anthocyanin biosynthesis, photoreceptors sense different wavelengths of light and are activated to be transferred into the nucleus, then the HY5-COP1-SPA complex is rearranged to dissociate HY5 protein and to avoid the degradation of HY5 transcription factors. HY5 positively regulates the expression of anthocyanin biosynthetic genes and lead to pigment accumulation. During light-independent anthocyanin biosynthesis, positive or negative transcription factors are activated or suppressed to form an MBW complex regulating the expression of anthocyanin biosynthetic genes.
